# Gibberellin A53 aldehyde <=> Gibberellin A53
KEGG reaction R06340

[Equation]
Gibberellin A53 aldehyde <=> Gibberellin A53

[Compounds]
  Gibberellin A53 (C06094, C20H28O5)
  Gibberellin A53 aldehyde (C11905, C20H28O4)

[Substrate-product pairs]
  Gibberellin A53 / Gibberellin A53 aldehyde (RC01453)

[Pathways]
  Diterpenoid biosynthesis (map00904)

[Comment]
  GA 7-oxidase,GA7ox
  unclear reaction
